Reaction: Benzoate + NADH + H+ + Oxygen <=> (1R,6S)-1,6-Dihydroxycyclohexa-2,4-diene-1-carboxylate + NAD+
KEGG reaction R05621

Equation:
Benzoate + NADH + H+ + Oxygen <=> (1R,6S)-1,6-Dihydroxycyclohexa-2,4-diene-1-carboxylate + NAD+

Compounds:
* NAD+ (C00003, C21H28N7O14P2)
* NADH (C00004, C21H29N7O14P2)
* Oxygen (C00007, O2)
* H+ (C00080, H)
* Benzoate (C00180, C7H6O2)
* (1R,6S)-1,6-Dihydroxycyclohexa-2,4-diene-1-carboxylate (C06321, C7H8O4)

Substrate-product pairs:
* NAD+ / NADH (RC00001)
* Benzoate / (1R,6S)-1,6-Dihydroxycyclohexa-2,4-diene-1-carboxylate (RC00270)

Pathways:
* Benzoate degradation (map00362)
* Metabolic pathways (map01100)
* Microbial metabolism in diverse environments (map01120)
* Degradation of aromatic compounds (map01220)

Modules:
* Benzoate degradation, benzoate => catechol / methylbenzoate => methylcatechol (M00551)

Enzymes:
* benzoate 1,2-dioxygenase (EC 1.14.12.10)

Orthologs:
* benzoate/toluate 1,2-dioxygenase subunit alpha (benA-xylX, K05549)
* benzoate/toluate 1,2-dioxygenase subunit beta (benB-xylY, K05550)
* benzoate/toluate 1,2-dioxygenase reductase component (benC-xylZ, K05784)

Comment:
* BenA,BenB,BenC

Cross-references:
* RHEA: 12636
